P2ry6 (MGI:MGI:2673874)
Organism: Mus musculus
Type: Gene Ontology causal activity model

Annotated activities:
- P2ry6 has G protein-coupled UDP receptor activity [direct assay: PMID 11259526]
- P2ry6 acts causally upstream of or within obsolete cellular response to organic cyclic compound [direct assay: PMID 23479225]
- P2ry6 acts causally upstream of or within cellular response to prostaglandin E stimulus [direct assay: PMID 23479225]
- P2ry6 acts causally upstream of or within transepithelial chloride transport [direct assay: PMID 11259526]
- P2ry6 has pyrimidine nucleotide binding [curator inference: PMID 11259526]